Mechanism and Progress of Natural Products in the Treatment of NAFLD-Related Fibrosis
Mechanism and Progress of Natural Products in the Treatment of NAFLD-Related Fibrosis. Jin-Zhong Li, et al. Molecules. 2023 Dec;28(23). PMC10707854, F1

Hedgehog (Hh) signaling pathway and target of natural compounds

Automatic matches of the figure's words to Homo sapiens gene names (unchecked): DHH, IHH, SHH, F9, TAS2R38, PTCH1, RET, CCDC6, SMO, SMOX, GLI1, FUT1
